# KRAS mutation
KEGG variant 3845v2, Homo sapiens
Type: Gain of function
Gene: KRAS  GTPase KRas isoform a

[Variations]
- mutations; OmimVar: 190070

[Networks]
- MAPK signaling (nt06526)

[Diseases]
- Medullary thyroid cancer (H01592)
- Noonan syndrome (H01738)
- Cardiofaciocutaneous syndrome (H01745)
- Juvenile myelomonocytic leukemia (H02541)

[References]
- Tartaglia M et al. The molecular genetics of RASopathies: An update on novel disease genes and new disorders. Am J Med Genet C Semin Med Genet 190:425-439 (2022) doi:10.1002/ajmg.c.32012
- Addissie YA et al. Craniosynostosis and Noonan syndrome with KRAS mutations: Expanding the phenotype with a case report and review of the literature. Am J Med Genet A 167A:2657-63 (2015) doi:10.1002/ajmg.a.37259
- Gupta AK et al. Juvenile myelomonocytic leukemia-A comprehensive review and recent advances in management. Am J Blood Res 11:1-21 (2021)
